Organism: Staphylococcus aureus (strain MRSA252)

Sub-pathway: betaine aldehyde from choline (cytochrome c reductase route)
Step 1 of 1: Oxygen-dependent choline dehydrogenase, gene betA (SAR2690), UniProt Q6GDJ1, EC 1.1.99.1, 1.2.1.8
  choline + A = betaine aldehyde + AH2 [RHEA:17433]
  betaine aldehyde + NAD(+) + H2O = glycine betaine + NADH + 2 H(+) [RHEA:15305]
  Cofactors: FAD
  Evidence for the pathway: by sequence model

Pathway: betaine biosynthesis via choline pathway (amine and polyamine biosynthesis) in Staphylococcus aureus (strain MRSA252).
